Target: THBD
Organism: Homo sapiens
Identifier: P07204
Protein name: Thrombomodulin

Regulation collected from pathway and interaction resources:
F2 (Prothrombin) activates THBD [BioGRID, CellPhoneDB, CellTalkDB, Cellinker, EMBRACE, Fantom5, HINT, HPRD, Lit-BM-17, Ramilowski2015, SPIKE, STRING, Wang, connectomeDB2020, iTALK; PMID 14691232, 7615164, 8663147, 12149217, 2544585, 10761923, 19656282, 7947765, 17145710]
PROC (Vitamin K-dependent protein C) activates THBD [CellTalkDB, Cellinker, Fantom5, HPRD, Ramilowski2015, Wang, connectomeDB2020, iTALK; PMID 11106601, 12588872, 13]
PF4 (Platelet factor 4) activates THBD [CellTalkDB, EMBRACE, Fantom5, HPMR, HPRD, Ramilowski2015, STRING, Wang, connectomeDB2020, iTALK; PMID 93955249395524, 9395524]
PROC acts on THBD [Ramilowski2015; PMID 11106601, 12588872]
HMGB1 (High mobility group protein B1) acts on THBD [CellTalkDB, Cellinker, EMBRACE, Fantom5, Ramilowski2015, connectomeDB2020, iTALK, talklr; PMID 15841214]
PF4V1 (Platelet factor 4 variant) acts on THBD [EMBRACE, Ramilowski2015; PMID 93955249395524]
SERPINA5 (Plasma serine protease inhibitor) inhibits THBD [HPRD, Wang; PMID 12878585]
Signalling regulators without a cited paper, each activates THBD: CRP, CTSG, ELANE, FOSL1, JUN, KLF2 [Wang]
KLF2 (Krueppel-like factor 2) induces transcription of THBD [ARACNe-GTEx, ExTRI, KEGG, SIGNOR, TRRUST, DoRothEA confidence A; PMID 15718498, 16043642, 17244683, 19661484, 20947822]
RARA (Retinoic acid receptor alpha) induces transcription of THBD [ARACNe-GTEx, GEREDB, TRRUST, DoRothEA confidence A; PMID 11036068, 15020266, 9269772, 9720716]
KLF4 (Krueppel-like factor 4) induces transcription of THBD [ARACNe-GTEx, GEREDB, SIGNOR, TRRUST, DoRothEA confidence A; PMID 17339326, 19661484]
NFKB1 (Nuclear factor NF-kappa-B p105 subunit) represses transcription of THBD [KEGG, RegNetwork, SIGNOR, TRED, TRRUST, DoRothEA confidence A; PMID 17211835, 22406829]
RARB (Retinoic acid receptor beta) induces transcription of THBD [GEREDB, TRRUST, DoRothEA confidence D; PMID 11036068, 9269772]
RELA (Transcription factor p65) represses transcription of THBD [KEGG, TRRUST, DoRothEA confidence A; PMID 17211835, 22406829]
SP1 (Transcription factor Sp1) induces transcription of THBD [DoRothEA-A, HTRI, HTRIdb, SIGNOR, TFactS, TRRD, TRRUST, DoRothEA confidence A; PMID 11036068, 22406829]
EP300 (Histone acetyltransferase p300) represses transcription of THBD [TRRUST; PMID 15677570]
PARP1 (Poly [ADP-ribose] polymerase 1) activates (majority of sources) or inhibits THBD [TRRUST; PMID 21489980]
RARG (Retinoic acid receptor gamma) induces transcription of THBD [TRRUST, DoRothEA confidence D; PMID 11036068]
RXRA (Retinoic acid receptor RXR-alpha) induces transcription of THBD [TRRUST, DoRothEA confidence D; PMID 11036068]
TP53 (Cellular tumor antigen p53) represses transcription of THBD [ExTRI, NTNU.Curated; PMID 20947822]
Binding partners, no direction known: HEBP1 [KEGG]; JUN [KEGG]; NFE2L2 [KEGG]

Intercellular roles and location: cell surface, extracellular, intracellular, plasma membrane, plasma membrane transmembrane, receptor, transmembrane, transmembrane predicted